qseB regulon
Escherichia coli str. K-12 substr. MG1655, Abasy Atlas

Regulator gene: b3025, DNA-binding transcriptional activator QseB

Activated targets (11):
- fimF (b4318), fimbrial morphology: strong evidence
- fimA (b4314), major type 1 subunit fimbrin (pilin): strong evidence
- qseC (b3026), QseC sensory histidine kinase: strong evidence
- qseB (b3025), QseB transcriptional activator: strong evidence
- flhC (b1891), FlhC: strong evidence
- fimC (b4316), periplasmic chaperone, required for type 1 fimbriae: strong evidence
- fimD (b4317), FimD monomer: strong evidence
- flhD (b1892), FlhD: strong evidence
- fimG (b4319), fimbrial morphology: strong evidence
- fimH (b4320), minor fimbrial subunit, D-mannose specific adhesin: strong evidence
- fimI (b4315), fimbrial protein: strong evidence

Targets with both effects (1):
- feaR (b1384), FeaR DNA-binding transcriptional activator: weak evidence
